Class: catalytic receptor

Ligands:
- Approved drug: riociguat (activator, activation, selective; human; PMID 11242081, 19089334)
- Approved drug: vericiguat (activator, activation; human; PMID 28557445)
- YC-1 (activator, activation, selective; human; PMID 9742221, 7527671)
- cinaciguat (activator, activation, selective; human; PMID 12086987)
- olinciguat (activator, activation, selective; human; PMID 29859918)
- ODQ (inhibitor, inhibition, selective; human)

Rank order of potency: NO (None)

Target: Guanylyl cyclase, α2β1
Family: Nitric oxide (NO)-sensitive (soluble) guanylyl cyclase
Subunits: Guanylyl cyclase α2 subunit|Guanylyl cyclase β1 subunit